DXO1 is a 5'-exoribonuclease involved in processing of 25S rRNA
Organism: Saccharomyces cerevisiae S288C
Type: Gene Ontology causal activity model

Activities:
1. 5'-3' RNA exonuclease activity, enabled by DXO1 [PMID 35140172]
   part of: maturation of LSU-rRNA [PMID 35140172]

Gene products: DXO1